Pathway figure: Notch signaling pathway as seen in the KEGG database (hsa:04330)
Paper: Strategies for Pathway Analysis using GWAS and WGS Data. Marquitta J. White, et al. Curr Protoc Hum Genet. 2019 Jan;100(1):e79-e79. PMC6391732, Figure 3:
Candidate Homo sapiens genes, from OCR of the figure and alias matching: NUMB, HES1, HES5, NCSTN

Caption: Notch signaling pathway as seen in the KEGG database (hsa:04330). The most significant SNP in the gene from the single-allele analysis is colored. A graphic overlay such as this can highlight genes most likely to be of interest in follow-up studies such as gene-gene interaction analyses. Reprinted with permission from Kanehisa Laboratories.
